Organism: Bacillus cereus (strain ZK / E33L)

Sub-pathway: S-methyl-5-thio-alpha-D-ribose 1-phosphate from S-methyl-5'-thioadenosine (hydrolase route)
Step 1 of 2: 5'-methylthioadenosine/S-adenosylhomocysteine nucleosidase, gene mtnN (BCE33L4118), UniProt Q634H0, EC 3.2.2.9
  S-adenosyl-L-homocysteine + H2O = S-(5-deoxy-D-ribos-5-yl)-L-homocysteine + adenine [RHEA:17805]
  S-methyl-5'-thioadenosine + H2O = 5-(methylsulfanyl)-D-ribose + adenine [RHEA:13617]
  5'-deoxyadenosine + H2O => 5-deoxy-D-ribose + adenine [RHEA:29859]
  Function: Catalyzes the irreversible cleavage of the glycosidic bond in both 5'-methylthioadenosine (MTA) and S-adenosylhomocysteine (SAH/AdoHcy) to adenine and the corresponding thioribose, 5'-methylthioribose and S-ribosylhomocysteine, respectively. Also cleaves 5'-deoxyadenosine, a toxic by-product of radical S-adenosylmethionine (SAM) enzymes, into 5-deoxyribose and adenine.
  Evidence for the pathway: by sequence model
Step 2 of 2: Methylthioribose kinase, gene mtnK (BCE33L3790), UniProt Q635P6, EC 2.7.1.100
  5-(methylsulfanyl)-D-ribose + ATP = 5-(methylsulfanyl)-alpha-D-ribose 1-phosphate + ADP + H(+) [RHEA:22312]
  Evidence for the pathway: by sequence model

Sub-pathway: L-methionine from S-methyl-5-thio-alpha-D-ribose 1-phosphate
Step 1 of 6: Methylthioribose-1-phosphate isomerase, gene mtnA (BCE33L3789), UniProt Q635P7, EC 5.3.1.23
  5-(methylsulfanyl)-alpha-D-ribose 1-phosphate = 5-(methylsulfanyl)-D-ribulose 1-phosphate [RHEA:19989]
  Function: Catalyzes the interconversion of methylthioribose-1-phosphate (MTR-1-P) into methylthioribulose-1-phosphate (MTRu-1-P).
  Evidence for the pathway: by sequence model
Step 2 of 6: Methylthioribulose-1-phosphate dehydratase, gene mtnB (BCE33L3795), UniProt Q635P1, EC 4.2.1.109
  5-(methylsulfanyl)-D-ribulose 1-phosphate = 5-methylsulfanyl-2,3-dioxopentyl phosphate + H2O [RHEA:15549]
  Cofactors: Zn(2+)
  Evidence for the pathway: by sequence model
Step 3 of 6: 2,3-diketo-5-methylthiopentyl-1-phosphate enolase, gene mtnW (BCE33L3793), UniProt Q635P3, EC 5.3.2.5
  5-methylsulfanyl-2,3-dioxopentyl phosphate = 2-hydroxy-5-methylsulfanyl-3-oxopent-1-enyl phosphate [RHEA:18769]
  Cofactors: Mg(2+)
  Function: Catalyzes the enolization of 2,3-diketo-5-methylthiopentyl-1-phosphate (DK-MTP-1-P) into 2-hydroxy-3-keto-5-methylthiopentenyl-1-phosphate (HK-MTPenyl-1-P).
  Evidence for the pathway: by sequence model
Step 4 of 6: 2-hydroxy-3-keto-5-methylthiopentenyl-1-phosphate phosphatase, gene mtnX (BCE33L3794), UniProt Q635P2, EC 3.1.3.87
  2-hydroxy-5-methylsulfanyl-3-oxopent-1-enyl phosphate + H2O = 1,2-dihydroxy-5-(methylsulfanyl)pent-1-en-3-one + phosphate [RHEA:14481]
  Evidence for the pathway: by sequence model
Step 5 of 6: Acireductone dioxygenase, gene mtnD (BCE33L3796), UniProt Q635P0, EC 1.13.11.54, 1.13.11.53
  1,2-dihydroxy-5-(methylsulfanyl)pent-1-en-3-one + O2 = 3-(methylsulfanyl)propanoate + CO + formate + 2 H(+) [RHEA:14161]
  1,2-dihydroxy-5-(methylsulfanyl)pent-1-en-3-one + O2 = 4-methylsulfanyl-2-oxobutanoate + formate + 2 H(+) [RHEA:24504]
  Cofactors: Fe(2+), Ni(2+)
  Function: Catalyzes 2 different reactions between oxygen and the acireductone 1,2-dihydroxy-3-keto-5-methylthiopentene (DHK-MTPene) depending upon the metal bound in the active site. Fe-containing acireductone dioxygenase (Fe-ARD) produces formate and 2-keto-4-methylthiobutyrate (KMTB), the alpha-ketoacid precursor of methionine in the methionine recycle pathway. Ni-containing acireductone dioxygenase (Ni-ARD) produces methylthiopropionate, carbon monoxide and formate, and does not lie on the methionine recycle pathway.
  Evidence for the pathway: by sequence model

Pathway: L-methionine biosynthesis via salvage pathway (amino-acid biosynthesis) in Bacillus cereus (strain ZK / E33L).
